MNXR173730: nitrite:quinone oxidoreductase

Reaction: nitrite + C15602 + H2O = a quinol + nitrate
Not balanced or not checked.
Compounds:
- nitrite (MNXM107; chebi:16301), NO2, charge -1, SMILES O=N[O-]
- C15602 (MNXM496895; seedM:cpd19168)
- H2O (WATER; mnx:WATER), H2O, charge 0, SMILES [H]O[H]
- a quinol (MNXM4100; metacycM:Reduced-Quinones), C6H2O2*4, charge 0, SMILES [*]C1=C([*])C(O)=C([*])C([*])=C1O
- nitrate (MNXM732398; chebi:17632), NO3, charge -1, SMILES O=[N+]([O-])[O-]
EC numbers: 1.7.5.1 (nitrate reductase (quinone))

The same reaction in each source database:
- ModelSEED rxn16339 (nitrite:quinone oxidoreductase; R09497): Nitrate + p-Hydroquinone = H2O + Nitrite + C15602
